A drug

Properties:
- Formula: C18H18ClN3O. HCl
- Exact mass: 363.0905
- Mol weight: 364.27

Efficacy:
- Antipsychotic, Neuroleptic, Dopamine D2 receptor antagonist, Serotonin receptor antagonist

Targets:
- DRD2
- HTR2A

Pathways of the targets:
- Neuroactive ligand-receptor interaction (hsa04080)
- Serotonergic synapse (hsa04726)
- Dopaminergic synapse (hsa04728)

Metabolism:
- Enzyme: CYP1A2, CYP3A4, CYP2D6

Class:
- Neuropsychiatric agent
- DG01478  Dopamine antagonist
- DG01474  Dopamine D2-receptor antagonist
- Metabolizing enzyme substrate
- DG01892  CYP1A2 substrate
- DG01644  CYP2D6 substrate
- DG01633  CYP3A/CYP3A4 substrate
- DG02913  CYP3A4 substrate

Name of this drug: Loxapine hydrochloride
KEGG drug D08148
Also called: Desconex (TN)

Classification:
- Anatomical Therapeutic Chemical (ATC) classification > N NERVOUS SYSTEM > N05 PSYCHOLEPTICS > N05A ANTIPSYCHOTICS > N05AH Diazepines, oxazepines, thiazepines and oxepines > N05AH01 Loxapine
- Drug groups > Neuropsychiatric agent > DG01478  Dopamine antagonist > DG01474  Dopamine D2-receptor antagonist > DG00897  Loxapine
- Drug groups > Metabolizing enzyme substrate > DG01892  CYP1A2 substrate > DG00897  Loxapine
- Drug groups > Metabolizing enzyme substrate > DG01644  CYP2D6 substrate > DG00897  Loxapine
- Drug groups > Metabolizing enzyme substrate > DG01633  CYP3A/CYP3A4 substrate > DG02913  CYP3A4 substrate > DG00897  Loxapine
- Target-based classification of drugs > G Protein-coupled receptors > Rhodopsin family > Dopamine > DRD2
- Target-based classification of drugs > G Protein-coupled receptors > Rhodopsin family > Serotonin > HTR2A
- Drug metabolizing enzymes and transporters [br08309.html] > Drug metabolizing enzymes

Comment:
- ATC code: N05AH01
- Chemical structure group: DG00897
- Product (DG00897): D02340<US> D00794<US>

Cross-references:
- CAS: 54810-23-0
- PubChem: 96024838
- LigandBox: D08148
- J-GLOBAL: J1.592.760G
